MetJ regulon
Photobacterium profundum SS9, RegPrecise 3

Biological process: Methionine metabolism; Methionine biosynthesis
Effector: S-adenosylmethionine
Regulator family: MetJ
Regulator locus tag: PBPRA0260
Regulog: MetJ - Vibrionales
Regulator type: Transcription factor
Regulation mode: repressor
Size: 16 genes in 11 operons
Method: comparative genomics reconstruction; positions are relative to the first gene's start codon

Regulated operons:
Operon metN-metI-metQ
  Sites: TTACGTTT-(0)-AGCCATCT at -161 (score 5); AGCCATCT-(0)-AGCCGTAA at -153 (score 5.7); AGCCATCC-(0)-AGACACCC at -121 (score 5.5)
  metN (PBPRA2940): Methionine ABC transporter ATP-binding protein
  metI (PBPRA2941): Methionine ABC transporter permease protein
  metQ (PBPRA2942): Methionine ABC transporter substrate-binding protein
Operon metH
  Sites: AGGTATTT-(0)-AGACGTCT at -77 (score 6.7); AGACGTCT-(0)-AGATTTCC at -69 (score 7.2)
  metH (PBPRA3294): 5-methyltetrahydrofolate--homocysteine methyltransferase (EC 2.1.1.13)
Operon metJ
  Sites: AGACGTCA-(0)-ACACTTCC at -106 (score 5.4); AGACGTCT-(0)-ATATGTCT at -90 (score 7.7)
  metJ (PBPRA0260): S-adenosylmethionine-responsive transcriptional repressor MetJ
Operon mtsA-mtsB-mtsC
  Site: AGACGTCT-(0)-AGATGGAA at -239 (score 6.6)
  mtsA (PBPRA2239): Substrate-specific component MtsA of methionine-regulated ECF transporter
  mtsB (PBPRA2240): Duplicated ATPase component MtsB of energizing module of methionine-regulated ECF transporter
  mtsC (PBPRA2241): Transmembrane component MtsC of energizing module of methionine-regulated ECF transporter
Operon metB-metL
  Sites: AGACATAT-(0)-AGACGTCT at -106 (score 8.1); AGACGTCT-(0)-GGAAGTGT at -98 (score 7); GGAAGTGT-(0)-TGACGTCT at -90 (score 6.1)
  metB (PBPRA0261): Cystathionine gamma-synthase (EC 2.5.1.48)
  metL (PBPRA0262): Aspartokinase (EC 2.7.2.4) / Homoserine dehydrogenase (EC 1.1.1.3)
Operon metK
  Site: AGCCGTCT-(0)-AGACGGAG at -126 (score 6.6)
  metK (PBPRA3134): S-adenosylmethionine synthetase (EC 2.5.1.6)
Operon metT
  Sites: GGATGTTT-(0)-AGACGTCT at -85 (score 7.2); AGACGTCT-(0)-AGAAGTTG at -77 (score 7.1)
  metT (PBPRA2837): Methionine transporter MetT, NhaC antiporter family
Operon metR
  Sites: AGCGGTAT-(0)-GGATGGCT at -232 (score 6.2); AGACGTCT-(0)-AGATGTTT at -82 (score 8)
  metR (PBPRA1378): Homocysteine-responsive transcriptional regulator of methionine metabolism, LysR family
Operon metE
  Sites: GGAAGTGT-(0)-AAACATCT at -196 (score 5.5); AAACATCT-(0)-AGACGTCT at -188 (score 7.5)
  metE (PBPRA1379): 5-methyltetrahydropteroyltriglutamate--homocysteine methyltransferase (EC 2.1.1.14)
Operon metA
  Sites: AGATATCT-(0)-AGACGTCT at -45 (score 7.9); AGACGTCT-(0)-AAACATCT at -37 (score 7.1)
  metA (PBPRA0369): Homoserine O-succinyltransferase (EC 2.3.1.46)
Operon metF
  Sites: AGACATAT-(0)-AGACGTCT at -82 (score 7.7); AGACGTCT-(0)-AAACGGTT at -74 (score 7.1)
  metF (PBPRA0263): 5,10-methylenetetrahydrofolate reductase (EC 1.5.1.20)
